Reaction: Anthranilate <=> 4-Hydroxy-2-quinolone
KEGG reaction R08473

Equation:
Anthranilate <=> 4-Hydroxy-2-quinolone

Compounds:
  Anthranilate (C00108, C7H7NO2)
  4-Hydroxy-2-quinolone (C16716, C9H7NO2)

Substrate-product pairs:
  Anthranilate / 4-Hydroxy-2-quinolone (RC02155)

Pathways:
  Biosynthesis of various alkaloids (map00996)

Comment:
  multi-step reaction
  incomplete reaction
